T-box(Val) regulon
Staphylococcus epidermidis ATCC 12228, RegPrecise 3

Biological process: Amino acid metabolism
Effector: Val-tRNA
Regulator family: RF00230
Regulog: T-box(Val) - Staphylococcaceae
Regulator type: RNA regulatory element
Size: 1 genes in 1 operons
Method: comparative genomics reconstruction; positions are relative to the first gene's start codon

Regulated operons:
Operon valS
  Element: AAAGAATATATTATT... at -286 (score 95.9)
  valS (SE1339): Valyl-tRNA synthetase (EC 6.1.1.9)
